Decachlorobiphenyl
KEGG compound C14368
Also called: PCB 209

Properties:
- Formula: C12Cl10
- Exact mass: 493.6885
- Mol weight: 498.6584

Cross-references:
- CAS: 2051-24-3
- PubChem: 17395368
- ChEBI: 34666
- NIKKAJI: J1.794I
